A40926 biosynthetic gene cluster (DoBISCUIT) (part 2 of 3)

strain ATCC 39727

- dbv13 oxyE (A4092_00190, AJ561198 23365-22211, -): putative cytochrome P450. 2nd cross-linking F-O-G ring; 3.3 modification reduction
  PMID 12837387: The gene cluster for the biosynthesis of the glycopeptide antibiotic A40926 by nonomuraea species. (Chem Biol. , 2003) PMID 17873036: Phosphate-controlled regulator for the biosynthesis of the dalbavancin precursor A40926. (J Bacteriol. , 2007) PMID 25986904: Two Master Switch Regulators Trigger A40926 Biosynthesis in Nonomuraea sp. Strain ATCC 39727. (J Bacteriol. , 2015) Curator's comment: [PMID: 12837387](2003) Nonomuraea sp. ATCC39727由来A40926生合成gene clusterの同定論文。 A40926は半合成グリコペプチドdalbavancin (BI397 or MDL 62,397)の前駆体。 dbv ORF13: P450 monooxygenase 配列解析のみ。dbv ORF13はAA1-3間の架橋形成に関与しそう。 ----- このORFの発現を調節するタンパクについての報告 [PMID: 17873036](2007) dalbavancinの前駆体であるグリコペプチドA40926の生合成gene(dbv) clusterでコードされるDbv4は、putative helix-turn-helix DNA-binding motifを示し、S. griseusにおいてstreptomycin生合成のtranscriptional activatorであるStrRと配列が似ている。 dbv14-dbv8 and dbv30-dbv35 operonsとdbv4の発現は、リン酸によってnegativeに影響されることがRT-PCR と real-time RT-PCRにより確認された。 Dbv4をN末His-tagタンパクとして発現、精製。Dbv4とDbv4 ortholog Bbrは、dbv14 and dbv30のpromotersに結合したが、dbv4の上流には結合しなかった。また、Dbv4はbal clusterにある5つのBbr binding sitesのうち2つ(bbr, oxyA)に結合した。 よって、リン酸が調節するregulator Dbv4は、A40926生合成で2つの重要なステップ(3,5-dihydroxyphenylglycine生合成とheptapeptide骨格での仕立て反応)を支配する。 -- [PMID: 25986904](2015) dbv clusterにあるregulatory genes dbv3, dbv4, dbv6についての調査。 これら遺伝子の転写は、培地でのA40926検出よりずっと早くから増加される。最も増えるのはdbv4。 dbv3, dbv4, dbv6のdisruption mutantを作成。dbv3 と dbv4 の不活化はA40926産生を消失したが、dbv6の不活化では影響がなかった。dbv4 mutantでのdbv3とdbv6の転写に変化はないが、dbv14とdbv30の転写は大きく減った(d
- dbv14 oxyA (A4092_00200, AJ561198 24568-23387, -): putative cytochrome P450. 3rd cross-linking D-O-E ring; 3.3 modification reduction
  PMID 12837387: The gene cluster for the biosynthesis of the glycopeptide antibiotic A40926 by nonomuraea species. (Chem Biol. , 2003) PMID 17873036: Phosphate-controlled regulator for the biosynthesis of the dalbavancin precursor A40926. (J Bacteriol. , 2007) PMID 25986904: Two Master Switch Regulators Trigger A40926 Biosynthesis in Nonomuraea sp. Strain ATCC 39727. (J Bacteriol. , 2015) Curator's comment: [PMID: 12837387](2003) Nonomuraea sp. ATCC39727由来A40926生合成gene clusterの同定論文。 A40926は半合成グリコペプチドdalbavancin (BI397 or MDL 62,397)の前駆体。 dbv ORF14: P450 monooxygenase 配列解析のみ。dbv ORF14はOxyAに最も関係性があり、AA2-4間の架橋形成に関与しそう。 ----- このORFの発現を調節するタンパクについての報告 [PMID: 17873036](2007) dalbavancinの前駆体であるグリコペプチドA40926の生合成gene(dbv) clusterでコードされるDbv4は、putative helix-turn-helix DNA-binding motifを示し、S. griseusにおいてstreptomycin生合成のtranscriptional activatorであるStrRと配列が似ている。 dbv14-dbv8 and dbv30-dbv35 operonsとdbv4の発現は、リン酸によってnegativeに影響されることがRT-PCR と real-time RT-PCRにより確認された。 Dbv4をN末His-tagタンパクとして発現、精製。Dbv4とDbv4 ortholog Bbrは、dbv14 and dbv30のpromotersに結合したが、dbv4の上流には結合しなかった。また、Dbv4はbal clusterにある5つのBbr binding sitesのうち2つ(bbr, oxyA)に結合した。 よって、リン酸が調節するregulator Dbv4は、A40926生合成で2つの重要なステップ(3,5-dihydroxyphenylglycine生合成とheptapeptide骨格での仕立て反応)を支配する。 -- [PMID: 25986904](2015) dbv clusterにあるregulatory genes dbv3, dbv4, dbv6についての調査。 これら遺伝子の転写は、培地でのA40926検出よりずっと早くから増加される。最も増えるのはdbv4。 dbv3, dbv4, dbv6のdisruption mutantを作成。dbv3 と dbv4 の不活化はA40926産生を消失したが、dbv6の不活化では影響がなかった。dbv4 mutantでのdbv3とdbv6の転写に変化はないが、dbv14とdbv
- dbv15 (A4092_00210, AJ561198 24873-24664, -): putative MbtH-like protein. 1.4 Other
  PMID 12837387: The gene cluster for the biosynthesis of the glycopeptide antibiotic A40926 by nonomuraea species. (Chem Biol. , 2003) PMID 17873036: Phosphate-controlled regulator for the biosynthesis of the dalbavancin precursor A40926. (J Bacteriol. , 2007) PMID 25986904: Two Master Switch Regulators Trigger A40926 Biosynthesis in Nonomuraea sp. Strain ATCC 39727. (J Bacteriol. , 2015) Curator's comment: [PMID: 12837387](2003) Nonomuraea sp. ATCC39727由来A40926生合成gene clusterの同定論文。 A40926は半合成グリコペプチドdalbavancin (BI397 or MDL 62,397)の前駆体。 dbv ORF15: unknown 配列解析のみ。 ----- このORFの発現を調節するタンパクについての報告 [PMID: 17873036](2007) RT-PCRとその産物のシークエンスで、dbv17-dbv8が同時転写されることを確認。 リン酸による遺伝子発現への影響がreal-time RT-PCRで調査されている。dbv15は影響を受けないが、dbv14-dbv8 operonはnegativeに影響される。 -- [PMID: 25986904](2015) dbv clusterにあるregulatory genes dbv3, dbv4, dbv6についての調査。 dbv3の不活化株と過剰発現株からRNAを抽出してqRT-PCR解析した結果と既に確立されているオペロン構造から、Dbv3は6つのオペロン(dbv2-dbv1, dbv14-dbv8, dbv17-dbv15, dbv21-dbv20, dbv24-dbv28, dbv30-dbv35)と4つのmonocistronic transcription units dbv4, dbv29, dbv36, dbv37のpositive regulatorとして働くことが示された。 Related Reference ACC Q939Y8 NITE Balhi_00100 PmId PMID 11932455: Nonribosomal biosynthesis of vancomycin-type antibiotics: a heptapeptide backbone and eight peptide synthetase modules. (Microbiology. , 2002) PMID 16907743: The small MbtH-like protein encoded by an internal gene of the balhimycin biosynthetic gene cluster is not required for glycopeptide production. (FEMS Microbiol Lett. , 2006) PMID 21826462: Funct
- dbv16 (A4092_00220, AJ561198 30461-24870, -): non-ribosomal peptide synthetase. 1.2 NRPS
  modules and substrates: A7 L-3,5-dihydroxyphenylglycine(Dpg)
  domain order (lower case is inactive): C - A - PCP - X - TE
  PMID 12837387: The gene cluster for the biosynthesis of the glycopeptide antibiotic A40926 by nonomuraea species. (Chem Biol. , 2003) PMID 17873036: Phosphate-controlled regulator for the biosynthesis of the dalbavancin precursor A40926. (J Bacteriol. , 2007) PMID 25986904: Two Master Switch Regulators Trigger A40926 Biosynthesis in Nonomuraea sp. Strain ATCC 39727. (J Bacteriol. , 2015) Curator's comment: [PMID: 12837387](2003) Nonomuraea sp. ATCC39727由来A40926生合成gene clusterの同定論文。 A40926は半合成グリコペプチドdalbavancin (BI397 or MDL 62,397)の前駆体。 dbv ORF16: NRPS, module 7 配列解析のみ。dbv ORF16のドメイン構成はC-A-T-X-Teで、module 7をコードする。 --- [PMID: 17873036](2007) RT-PCRとその産物のシークエンスで、dbv17-dbv8が同時転写されることを確認。 リン酸による遺伝子発現への影響がRT-PCR と real-time RT-PCRで調査されている。dbv16は影響を受けないが、dbv14-dbv8 operonはnegativeに影響される。 --- [PMID: 25986904](2015) dbv clusterにあるregulatory genes dbv3, dbv4, dbv6についての調査。 dbv3の不活化株と過剰発現株からRNAを抽出してqRT-PCR解析した結果と既に確立されているオペロン構造から、Dbv3は6つのオペロン(dbv2-dbv1, dbv14-dbv8, dbv17-dbv15, dbv21-dbv20, dbv24-dbv28, dbv30-dbv35)と4つのmonocistronic transcription units dbv4, dbv29, dbv36, dbv37のpositive regulatorとして働くことが示された。 Related Reference ACC Q939Y9 NITE Balhi_00090 PmId PMID 11932455: Nonribosomal biosynthesis of vancomycin-type antibiotics: a heptapeptide backbone and eight peptide synthetase modules. (Microbiology. , 2002) PMID 15651041: The biosynthesis of vancomycin-type glycopeptide antibiotics--a model for oxidative side-chain cross-linking by oxygenases coupled to the action of peptide synth
- dbv17 (A4092_00230, AJ561198 42731-30480, -): non-ribosomal peptide synthetase. 1.2 NRPS
  modules and substrates: A4 L-4-hydroxyphenylglycine(Hpg); 5 L-4-hydroxyphenylglycine(Hpg); 6 tyrosine
  domain order (lower case is inactive): C - A - PCP - E - C - A - PCP - E - C - A - PCP
  PMID 12837387: The gene cluster for the biosynthesis of the glycopeptide antibiotic A40926 by nonomuraea species. (Chem Biol. , 2003) PMID 17873036: Phosphate-controlled regulator for the biosynthesis of the dalbavancin precursor A40926. (J Bacteriol. , 2007) PMID 25986904: Two Master Switch Regulators Trigger A40926 Biosynthesis in Nonomuraea sp. Strain ATCC 39727. (J Bacteriol. , 2015) Curator's comment: [PMID: 12837387](2003) Nonomuraea sp. ATCC39727由来A40926生合成gene clusterの同定論文。 A40926は半合成グリコペプチドdalbavancin (BI397 or MDL 62,397)の前駆体。 dbv ORF17: NRPS, nodules 4-6 配列解析のみ。dbv ORF17のドメイン構成はC-A-T-E-C-A-T-E-C-A-Tで、modules 4-6をコードする。 --- [PMID: 17873036](2007) RT-PCRとその産物のシークエンスで、dbv17-dbv8が同時転写されることを確認。 --- [PMID: 25986904](2015) dbv clusterにあるregulatory genes dbv3, dbv4, dbv6についての調査。 dbv3の不活化株と過剰発現株からRNAを抽出してqRT-PCR解析した結果と既に確立されているオペロン構造から、Dbv3は6つのオペロン(dbv2-dbv1, dbv14-dbv8, dbv17-dbv15, dbv21-dbv20, dbv24-dbv28, dbv30-dbv35)と4つのmonocistronic transcription units dbv4, dbv29, dbv36, dbv37のpositive regulatorとして働くことが示された。
- dbv18 (A4092_00240, AJ561198 45223-42962, -): putative ABC transporter permease protein. 4.3 transport
  PMID 12837387: The gene cluster for the biosynthesis of the glycopeptide antibiotic A40926 by nonomuraea species. (Chem Biol. , 2003) PMID 17873036: Phosphate-controlled regulator for the biosynthesis of the dalbavancin precursor A40926. (J Bacteriol. , 2007) Curator's comment: [PMID: 12837387](2003) Nonomuraea sp. ATCC39727由来A40926生合成gene clusterの同定論文。 A40926は半合成グリコペプチドdalbavancin (BI397 or MDL 62,397)の前駆体。 dbv ORF18: ABC transporter 配列解析のみ。ORF18は追加ABC-type transporterのtransmembrane partnerであるとされている。 --- [PMID: 17873036](2007) RT-PCRとその産物のシークエンスで、dbv18-dbv19が同時転写されることを確認。 リン酸による遺伝子発現への影響がRT-PCRで調査されている。dbv18は影響を受けない。 Family/Domain FD IPR003838 Curator's comment: [IPR003838] ABC transporter permease protein domain
- dbv19 (A4092_00250, AJ561198 46053-45355, -): putative ABC transporter ATP-binding protein. 4.3 transport
  PMID 12837387: The gene cluster for the biosynthesis of the glycopeptide antibiotic A40926 by nonomuraea species. (Chem Biol. , 2003) PMID 17873036: Phosphate-controlled regulator for the biosynthesis of the dalbavancin precursor A40926. (J Bacteriol. , 2007) Curator's comment: [PMID: 12837387](2003) Nonomuraea sp. ATCC39727由来A40926生合成gene clusterの同定論文。 A40926は半合成グリコペプチドdalbavancin (BI397 or MDL 62,397)の前駆体。 dbv ORF19: ABC transporter 配列解析のみ。 --- [PMID: 17873036](2007) RT-PCRとその産物のシークエンスで、dbv18-dbv19が同時転写されることを確認。 リン酸による遺伝子発現への影響がRT-PCRで調査されている。dbv18は影響を受けない。 Related Reference ACC Q58206 PmId PMID 11402022: The crystal structure of the MJ0796 ATP-binding cassette. Implications for the structural consequences of ATP hydrolysis in the active site of an ABC transporter. (J Biol Chem. , 2001) PMID 12150914: ATP binding to the motor domain from an ABC transporter drives formation of a nucleotide sandwich dimer. (Mol Cell. , 2002) Curator's comment: BLAST id45% Methanocaldococcus jannaschii_MJ0796 Uncharacterized ABC transporter ATP-binding protein MJ0796 ABCトランスポーターのATP-binding protein。 ABCトランスポーター自体の基質は不明であるが、構造解析されている。
- dbv20 (A4092_00260, AJ561198 47934-46327, -): putative mannosyltransferase. Dpg7; 2.3 modification addition of sugar moiety; EC 2.4.1.-
  PMID 12837387: The gene cluster for the biosynthesis of the glycopeptide antibiotic A40926 by nonomuraea species. (Chem Biol. , 2003) PMID 17873036: Phosphate-controlled regulator for the biosynthesis of the dalbavancin precursor A40926. (J Bacteriol. , 2007) PMID 25986904: Two Master Switch Regulators Trigger A40926 Biosynthesis in Nonomuraea sp. Strain ATCC 39727. (J Bacteriol. , 2015) Curator's comment: [PMID: 12837387](2003) Nonomuraea species ATCC39727由来A40926生合成gene clusterの同定論文。 dbv ORF20: mannosyltransferase 配列解析のみだが、ramoplanin gene clusterのORF19(ram19)、S. coelicolor homologとのalignmentから、protein mannosyltransferases familyに特有のmotifsを同定している。 ----- このORFの発現調節についての報告 [PMID: 17873036](2007) RT-PCRとその産物のシークエンスで、dbv21-dbv20が同時転写されることを確認。 リン酸による遺伝子発現への影響がRT-PCRで調査されている。dbv20は影響を受けない。 -- [PMID: 25986904](2015) dbv clusterにあるregulatory genes dbv3, dbv4, dbv6についての調査。 dbv3の不活化株と過剰発現株からRNAを抽出してqRT-PCR解析した結果と既に確立されているオペロン構造から、Dbv3は6つのオペロン(dbv2-dbv1, dbv14-dbv8, dbv17-dbv15, dbv21-dbv20, dbv24-dbv28, dbv30-dbv35)と4つのmonocistronic transcription units dbv4, dbv29, dbv36, dbv37のpositive regulatorとして働くことが示された。 Related Reference PmId Curator's comment: Actinoplanes sp. ATCC 33076由来ramoplanin生合成gene clusterにあるram29によってコードされるputative mannosyltransferaseの機能決定論文あり。 [PMID: 23892980](2013) ramoplaninはdi-mannose部分のあるリポペプチド抗生物質である。ramo-orf29の不活化mutantでは、ramoplanin非産生だが、ramoplanin aglyconeを産生する。 [PMID: 25878261](2015) ram29をdi-mannose部分を持たないenduracidin産生Streptomyces fungicidicusにおいて異種性発現し、monoma
- dbv21 (A4092_00270, AJ561198 48786-47974, -): deacetylase. N-acyl-aminoglucuronic acid moiety; 3.4 other modification
  PMID 12837387: The gene cluster for the biosynthesis of the glycopeptide antibiotic A40926 by nonomuraea species. (Chem Biol. , 2003) PMID 17044690: Glycopeptide biosynthesis: Dbv21/Orf2 from dbv/tcp gene clusters are N-Ac-Glm teicoplanin pseudoaglycone deacetylases and Orf15 from cep gene cluster is a Glc-1-P thymidyltransferase. (J Am Chem Soc. , 2006) PMID 17873036: Phosphate-controlled regulator for the biosynthesis of the dalbavancin precursor A40926. (J Bacteriol. , 2007) PMID 18559264: Crystal structures of lipoglycopeptide antibiotic deacetylases: implications for the biosynthesis of A40926 and teicoplanin. (Chem Biol. , 2008) PMID 25986904: Two Master Switch Regulators Trigger A40926 Biosynthesis in Nonomuraea sp. Strain ATCC 39727. (J Bacteriol. , 2015) Curator's comment: [PMID: 12837387](2003) Nonomuraea species ATCC39727由来A40926生合成gene clusterの同定論文。 dbv ORF21: unknown ORF21は知られた機能のタンパクへの有意な一致はないが、bal and cep clustersにもhomologsがある。配列解析のみ。 --- [PMID: 17044690](2006) abstract Dbv21はN-acetylglucosaminyl-teicoplanin pseudoaglyconeの脱アセチル化反応を触媒する。 --- [PMID: 17873036](2007) RT-PCRとその産物のシークエンスで、dbv21-dbv20が同時転写されることを確認。 リン酸による遺伝子発現への影響がRT-PCRで調査されている。dbv20は影響を受けない。 --- [PMID: 18559264](2008) pseudoaglycone deacetylases Orf2*(teicoplanin) と Dbv21(A40926)の結晶構造解析。 --- [PMID: 25986904](2015) dbv clusterにあるregulatory genes dbv3, dbv4, dbv6についての調査。 dbv3の不活化株と過剰発現株からRNAを抽出してqRT-PCR解析した結果と既に確立されているオペロン構造から、Dbv3は6つのオペロン(dbv2-dbv1, dbv14-dbv8, dbv17-dbv15, dbv21-dbv20, dbv24-dbv28,
- dbv22 (A4092_00280, AJ561198 50332-49070, -): putative two-component system histidine kinase. 5.1 general function
  PMID 12837387: The gene cluster for the biosynthesis of the glycopeptide antibiotic A40926 by nonomuraea species. (Chem Biol. , 2003) PMID 17873036: Phosphate-controlled regulator for the biosynthesis of the dalbavancin precursor A40926. (J Bacteriol. , 2007) Curator's comment: [PMID: 12837387](2003) Nonomuraea sp. ATCC39727由来A40926生合成gene clusterの同定論文。 A40926は半合成グリコペプチドdalbavancin (BI397 or MDL 62,397)の前駆体。 dbv ORF22: sensor protein kinase ORF6と共にputative two-component signal transduction systemのメンバーに相当するとされているが、これら遺伝子は物理的に連結していない。 --- [PMID: 17873036](2007) RT-PCRとその産物のシークエンスで、dbv23-dbv22が同時転写されることを確認。 リン酸による遺伝子発現への影響がRT-PCR と real-time RT-PCRで調査されている。dbv22は影響を受けない。 --- 参照 [PMID: 20414653](2010) dbv23 mutant株はアセチル化されていないmannoseを持つA40926の産生性が2倍になるが、アセチル化されたmannoseを持つA40926の添加で抑制される。この抑制効果にdbv22が関与するかもしれないと述べている。 Related Reference ACC P0A4I8 PmId PMID 8885276: The cutRS signal transduction system of Streptomyces lividans represses the biosynthesis of the polyketide antibiotic actinorhodin. (Mol Microbiol. , 1996) Curator's comment: BLAST id35%, 50aa近い大きなgapあり。 Streptomyces lividans_cutS Sensor protein cutS(EC 2.7.13.3) CutRSは移行期と静止期に転写されている。 CutR, CutSの変異体では二次代謝産物であるActinorhodinの合成が促進される。 この表現型はCutRを戻すと回復する。 S. coelicolorではCutRSはActinorhodinの合成を抑制する働きがある。
- dbv23 (A4092_00290, AJ561198 52557-50428, -): D-mannose C-6' O-acetyltransferase. 2.3 modification addition of sugar moiety; EC 2.3.1.-
  PMID 12837387: The gene cluster for the biosynthesis of the glycopeptide antibiotic A40926 by nonomuraea species. (Chem Biol. , 2003) PMID 17873036: Phosphate-controlled regulator for the biosynthesis of the dalbavancin precursor A40926. (J Bacteriol. , 2007) PMID 20414653: Improved production of A40926 by Nonomuraea sp. through deletion of a pathway-specific acetyltransferase. (Appl Microbiol Biotechnol. , 2010) Curator's comment: [PMID: 12837387](2003) Nonomuraea sp. ATCC39727由来A40926生合成gene clusterの同定論文。 A40926は半合成グリコペプチドdalbavancin (BI397 or MDL 62,397)の前駆体。 dbv ORF23: acyltransferase 配列解析のみ。グルコサミン部分のN-アシル化に関与するかもしれない。 --- [PMID: 17873036](2007) RT-PCRとその産物のシークエンスで、dbv23-dbv22が同時転写されることを確認。 リン酸による遺伝子発現への影響がRT-PCR と real-time RT-PCRで調査されている。dbv22は影響を受けない。 --- [PMID: 20414653](2010) 誘導体合成の基質となることから、mannose部分のposition 6でO-結合アセチル基を持たないグリコペプチド(化合物2)がA40926として扱われているが、実際にはアセチル化されたmannoseを持つもの(化合物1)が主に産生される最終産物であり、A40926はこれらグリコペプチドの複合体である。 dbv23 deletion mutantは化合物2のみを産生する。よってDbv23はmannoseにアセチル基を付加することを担う。Dbv23の基質は、化合物2もしくはaglyconeに付加する前のmannoseである。 また、mutant株では化合物2の産生性が2倍になるが、化合物1の添加で抑制される。この抑制効果にdbv22が関与するかもしれないと述べている。
- dbv24 (A4092_00300, AJ561198 52834-54780, +): putative ABC transporter ATP-binding/permease protein. 4.3 transport
  PMID 12837387: The gene cluster for the biosynthesis of the glycopeptide antibiotic A40926 by nonomuraea species. (Chem Biol. , 2003) PMID 17873036: Phosphate-controlled regulator for the biosynthesis of the dalbavancin precursor A40926. (J Bacteriol. , 2007) PMID 25986904: Two Master Switch Regulators Trigger A40926 Biosynthesis in Nonomuraea sp. Strain ATCC 39727. (J Bacteriol. , 2015) Curator's comment: [PMID: 12837387](2003) Nonomuraea sp. ATCC39727由来A40926生合成gene clusterの同定論文。 A40926は半合成グリコペプチドdalbavancin (BI397 or MDL 62,397)の前駆体。 dbv ORF24: ABC transporter 配列解析のみ。 ----- このORFの発現調節についての報告 [PMID: 17873036](2007) RT-PCRとその産物のシークエンスで、dbv24-dbv28が同時転写されることを確認。 リン酸による遺伝子発現への影響がRT-PCRで調査されている。dbv25 と dbv28は影響を受けない。 -- [PMID: 25986904](2015) dbv clusterにあるregulatory genes dbv3, dbv4, dbv6についての調査。 dbv3の不活化株と過剰発現株からRNAを抽出してqRT-PCR解析した結果と既に確立されているオペロン構造から、Dbv3は6つのオペロン(dbv2-dbv1, dbv14-dbv8, dbv17-dbv15, dbv21-dbv20, dbv24-dbv28, dbv30-dbv35)と4つのmonocistronic transcription units dbv4, dbv29, dbv36, dbv37のpositive regulatorとして働くことが示された。 Related Reference ACC Q799B1 NITE Balhi_00060 PmId PMID 17693715: The border sequence of the balhimycin biosynthesis gene cluster from Amycolatopsis balhimycina contains bbr, encoding a StrR-like pathway-specific regulator. (J Mol Microbiol Biotechnol. , 2007) PMID 17823795: The ABC transporter Tba of Amycolatopsis balhimycina is required for efficient export of the glycopeptide antibiotic balhimycin. (Appl Microbiol Biotechnol. , 2007) Curator's co
- dbv25 (A4092_00310, AJ561198 54777-61070, +): non-ribosomal peptide synthetase. 1.2 NRPS
  modules and substrates: A1 L-4-hydroxyphenylglycine(Hpg); 2 tyrosine
  domain order (lower case is inactive): A - PCP - C - A - PCP - E
  PMID 12837387: The gene cluster for the biosynthesis of the glycopeptide antibiotic A40926 by nonomuraea species. (Chem Biol. , 2003) PMID 17873036: Phosphate-controlled regulator for the biosynthesis of the dalbavancin precursor A40926. (J Bacteriol. , 2007) PMID 25986904: Two Master Switch Regulators Trigger A40926 Biosynthesis in Nonomuraea sp. Strain ATCC 39727. (J Bacteriol. , 2015) Curator's comment: [PMID: 12837387](2003) Nonomuraea sp. ATCC39727由来A40926生合成gene clusterの同定論文。 A40926は半合成グリコペプチドdalbavancin (BI397 or MDL 62,397)の前駆体。 dbv ORF25: NRPS, modules 1-2 配列解析のみ。dbv ORF25のドメイン構成はA-T-C-A-T-Eで、module 1 と 2をコードする。 --- [PMID: 17873036](2007) RT-PCRとその産物のシークエンスで、dbv24-dbv28が同時転写されることを確認。 リン酸による遺伝子発現への影響がRT-PCRで調査されている。dbv25 と dbv28は影響を受けない。 --- [PMID: 25986904](2015) dbv clusterにあるregulatory genes dbv3, dbv4, dbv6についての調査。 dbv3の不活化株と過剰発現株からRNAを抽出してqRT-PCR解析した結果と既に確立されているオペロン構造から、Dbv3は6つのオペロン(dbv2-dbv1, dbv14-dbv8, dbv17-dbv15, dbv21-dbv20, dbv24-dbv28, dbv30-dbv35)と4つのmonocistronic transcription units dbv4, dbv29, dbv36, dbv37のpositive regulatorとして働くことが示された。
- dbv26 (A4092_00320, AJ561198 61067-64258, +): non-ribosomal peptide synthetase. 1.2 NRPS
  modules and substrates: A3 L-3,5-dihydroxyphenylglycine(Dpg)
  domain order (lower case is inactive): C - A - PCP
  PMID 12837387: The gene cluster for the biosynthesis of the glycopeptide antibiotic A40926 by nonomuraea species. (Chem Biol. , 2003) PMID 17873036: Phosphate-controlled regulator for the biosynthesis of the dalbavancin precursor A40926. (J Bacteriol. , 2007) PMID 25986904: Two Master Switch Regulators Trigger A40926 Biosynthesis in Nonomuraea sp. Strain ATCC 39727. (J Bacteriol. , 2015) Curator's comment: [PMID: 12837387](2003) Nonomuraea sp. ATCC39727由来A40926生合成gene clusterの同定論文。 A40926は半合成グリコペプチドdalbavancin (BI397 or MDL 62,397)の前駆体。 dbv ORF26: NRPS, module 3 配列解析のみ。dbv ORF26のドメイン構成はC-A-Tで、module 3をコードする。 --- [PMID: 17873036](2007) RT-PCRとその産物のシークエンスで、dbv24-dbv28が同時転写されることを確認。 リン酸による遺伝子発現への影響がRT-PCRで調査されている。dbv25 と dbv28は影響を受けない。 --- [PMID: 25986904](2015) dbv clusterにあるregulatory genes dbv3, dbv4, dbv6についての調査。 dbv3の不活化株と過剰発現株からRNAを抽出してqRT-PCR解析した結果と既に確立されているオペロン構造から、Dbv3は6つのオペロン(dbv2-dbv1, dbv14-dbv8, dbv17-dbv15, dbv21-dbv20, dbv24-dbv28, dbv30-dbv35)と4つのmonocistronic transcription units dbv4, dbv29, dbv36, dbv37のpositive regulatorとして働くことが示された。